ADGRG7 (Homo sapiens): relations recorded in Comparative Toxicogenomics Database
Pathway Commons computed the links between genes from records about chemicals. Many just mean that two genes share a chemical or a treatment in the cited papers.

ADGRG7 is affected by CGP 52608 [PMID 28238834]; N-Nitrosopyrrolidine [PMID 32234424]; O-methyleugenol [PMID 32234424]; S-(1,2-dichlorovinyl)-L-cysteine [PMID 35811015]; aflatoxin B1 [PMID 30157460]; benzo[a]pyrene [PMID 21839799, 27901495, 32234424]; cadmium atom [PMID 24376830]; lipopolysaccharide [PMID 35811015]; quercitrin [PMID 25193878]; valproic acid [PMID 29154799].
ADGRG7 is in a complex with RORA.